Regulon: YhcF regulon
Species: Clostridium scindens ATCC 35704
Database: RegPrecise 3
Biological process: Multidrug resistance; Multidrug efflux
Regulator family: GntR/Others
Regulator locus tag: CLOSCI_00067
Regulog: YhcF - Clostridia-3
Regulator type: Transcription factor
Size: 5 genes in 2 operons
Method: comparative genomics reconstruction; positions are relative to the first gene's start codon

Regulated operons:
- BLAHAN_01094-BLAHAN_01093. Site: ATTGTACTAAGTTTATAATACAGT at -53 (score 6.3). Genes: BLAHAN_01094 (CLOSCI_01184): ABC-type multidrug transport system, ATPase component; BLAHAN_01093 (CLOSCI_01183): ABC-type multidrug transport system, permease component.
- yhcF-yhcG-yhcI. Site: ATTGTACTATATAGATAATACAAC at -49 (score 6.1). Genes: yhcF (CLOSCI_00067): Transcriptional regulator, GntR family; yhcG (CLOSCI_00066): ABC-type multidrug transport system, ATPase component; yhcI (CLOSCI_00065): ABC-type multidrug transport system, permease component.
